SNX33: innate immunity interactions
Curated in InnateDB. Organism: Homo sapiens.

- FASLG interacts with SNX33 (physical association). affinity chromatography technology, PMID 19807924; coimmunoprecipitation, epithelial cell, embryonic kidney cell line, PMID 24291222